Class: enzyme

Members:
SUMO specific peptidase 1: SENP1 (SUMO specific peptidase 1)
SUMO specific peptidase 6: SENP6 (SUMO specific peptidase 6)
SUMO specific peptidase 7: SENP7 (SUMO specific peptidase 7)
SUMO peptidase family member, NEDD8 specific: SENP8 (SUMO peptidase family member, NEDD8 specific)

Target family: C48: Ulp1 endopeptidase